A compound

Properties
Formula: C17H20N2O
Exact mass: 268.1576
Mol weight: 268.35

Name of this compound: 4,4'-Bis(dimethylamino)benzophenone
KEGG compound C19266
Also called: Michler's ketone

Cross-references
CAS: 90-94-8
PubChem: 124489938
